1,2-di-(9Z,12Z-octadecadienoyl)-sn-glycerol (cpd40812) in ModelSEED biochemistry

formula C39H68O5, charge 0; SMILES CCCCC/C=C\C/C=C\CCCCCCCC(=O)OC[C@H](CO)OC(=O)CCCCCCC/C=C\C/C=C\CCCCC; InChIKey MQGBAQLIFKSMEM-ZHARMHCNSA-N

Synonyms: (2S)-3-hydroxypropane-1,2-diyl (9Z,12Z,9'Z,12'Z)bis-octadeca-9,12-dienoate; (S)-glyceryl 1,2-dilinoleate; DAG 18:2(omega-6)/18:2(omega-6)/0:0; DAG(18:2/18:2); DAG(18:2n6/18:2n6); DAG(18:2omega6/18:2omega6); DG(18:2(9Z,12Z)/18:2(9Z,12Z)/0:0); DG(18:2/18:2)

ChEBI 77127

Formed in:
- H2O + 1,2-(9Z, 12Z-octadecadienoyl)-sn-glycero-3-phosphate => Phosphate + 1,2-di-(9Z,12Z-octadecadienoyl)-sn-glycerol (rxn51685)
Consumed in:
- ATP + 1,2-di-(9Z,12Z-octadecadienoyl)-sn-glycerol <=> ADP + H+ + 1,2-(9Z, 12Z-octadecadienoyl)-sn-glycero-3-phosphate (rxn51155)
- UDP-D-galactopyranose + 1,2-di-(9Z,12Z-octadecadienoyl)-sn-glycerol <=> UDP + H+ + 1,2-(9Z,12Z-octadecadienoyl)-3-O-beta-D-galactosyl-sn-glycerol (rxn52635)